# FCP1, Fcp1p (Saccharomyces cerevisiae S288c)

Lipid-related gene in the LIPID MAPS Proteome Database (LMP007303). Gene ID 855320. UniProt Q03254.

Synonyms: -
EC Number: 3.1.3.16
Catalytic Activity: [a protein]-serine/threonine phosphate + H(2)O = [a protein]-serine/threonine + phosphate.
Function: Processively dephosphorylates 'Ser-2' and 'Ser-5' of the heptad repeats YSPTSPS in the C-terminal domain of the largest RNA polymerase II subunit (RPB1). This promotes the activity of RNA polymerase II
Function: Processively dephosphorylates 'Ser-2' and 'Ser-5' of the heptad repeats YSPTSPS in the C-terminal domain of the largest RNA polymerase II subunit (RPB1). This promotes the activity of RNA polymerase II. {ECO:0000269 PubMed:10445027}.
Similarity: Contains 1 BRCT domain. {ECO:0000255 PROSITE- ProRule:PRU00033}.
Similarity: Contains 1 FCP1 homology domain. {ECO:0000255 PROSITE- ProRule:PRU00336}.
Subcellular Location: Nucleus.
Reactome pathways: Formation of the Early Elongation Complex; Gene Expression; RNA Polymerase II Transcription; RNA Polymerase II Transcription Elongation
GO function: protein serine/threonine phosphatase activity (IDA)
GO process: dephosphorylation of RNA polymerase II C-terminal domain (IDA); regulation of transcription from RNA polymerase II promoter (IMP)
GO component: cytosol (IDA); nucleus (IDA)
Domains: BRCT domain; FCP1_euk; HAD-like domain; NLI interacting factor